Mir669a-9 (MGI:MGI:4834290)
GO-CAM causal activity model. Organism: Mus musculus.

Annotated activities:
- Mir669a-9 acts causally upstream of or within negative regulation of skeletal muscle cell differentiation [PMID 21708977]